Caption: The multistep biosynthetic pathway in R. serpentina plant cells leading to the antiarrhythmic ajmaline via the intermediate vomilenine. This intermediate can be formed by deglucosylation of the glucoalkaloid raucaffricine, which is catalyzed by raucaffricine glucosidase (RG). Other enzymes involved in the pathway and whose three-dimensional structures have recently been elucidated are strictosidine synthase (STR1), strictosidine glucosidase (SG) and vinorine synthase (VS).
Paper: Heterologous expression, purification, crystallization and preliminary X-ray analysis of raucaffricine glucosidase, a plant enzyme specifically involved in Rauvolfia alkaloid biosynthesis. Martin Ruppert, et al. Acta Crystallogr Sect F Struct Biol Cryst Commun. 2006 Mar 1;62(Pt 3):257-260. PMC2197181, F1
Pathway figure: The multistep biosynthetic pathway in R
